Transcription factor: ZNF746 (zinc finger protein 746)
Species: Homo sapiens
Database: CollecTRI
Content: signed transcription factor to target gene interactions collected from curated and text-mined resources

Activated targets (1):
- PCK1 (phosphoenolpyruvate carboxykinase 1): GOA; PMID 21376232

Repressed targets (1):
- PPARGC1A (PPARG coactivator 1 alpha): ExTRI, GOA; PMID 21376232

Targets with no sign in the literature, counted as activated by default (1):
- INS (insulin): ExTRI; PMID 21376232
